Methanogenesis: Formate in Methanothermobacter marburgensis str. Marburg
Subsystem of Casini2022 - Methanothermobacter marburgensis Marburg (BioModels MODEL2211290003), a genome-scale metabolic model of Methanothermobacter marburgensis str. Marburg. It holds 1 reaction and 2 genes.

1. FDH:Formate dehydrogenase, F420 reducing energy metabolism (FDH_F420), EC 1.17.98.3
   formate + oxidized coenzyme F420 (8-hydroxy-5-deazaflavin) + 2 Intracellular proton, H+_c <-> carbon dioxide + reduced coenzyme F420 (8-hydroxy-5-deazaflavin)  (cytosol)
   Genes: ISG34_07515 and ISG34_07520
   KEGG R10797